MIR152 (Homo sapiens): relations recorded in Comparative Toxicogenomics Database
Gene-to-gene relations here were derived automatically, often by joining two papers through a shared chemical. They need not mean that one gene acts on the other.

MIR152 changes the state of CASP3 [PMID 32583487]; STAT3 [PMID 32583487].
MIR152 controls expression of DNMT1 [PMID 23125218]; ERRFI1 [PMID 32583487]; IL1B [PMID 32583487]; TNF [PMID 32583487].
MIR152 has its expression controlled by DNMT1 [PMID 23125218].
MIR152 is affected by (-)-citrinin [PMID 30428381]; 5-aza-2'-deoxycytidine [PMID 23125218]; 9-cis-retinoic acid [PMID 34303791]; Resveratrol [PMID 25605016]; aflatoxin B1 [PMID 30157460]; benzo[a]pyrene [PMID 27901495]; formaldehyde [PMID 21147603]; hydrogen peroxide [PMID 26339600]; lipopolysaccharide [PMID 32583487]; ochratoxin A [PMID 30428381]; paracetamol [PMID 27397436, 28545106]; poly(I:C) [PMID 34303791]; sodium arsenite [PMID 34032870]; zirconium atom [PMID 27611787].
MIR152 is in a complex with DNMT1; MECP2.